Caption: Model for the metabolism pathway utilized by DGKδ. IR, insulin receptor; IRS, insulin receptor substrate.
Paper: Diacylglycerol Kinase δ Phosphorylates Phosphatidylcholine-specific Phospholipase C-dependent, Palmitic Acid-containing Diacylglycerol Species in Response to High Glucose Levels. Hiromichi Sakai, et al. J Biol Chem. 2014 Sep 19;289(38):26607-26617. PMC4176214, FIGURE 9
Pathway figure: The metabolism pathway utilized by DGKD
